# KATNB1
Type: protein
Organism: Homo sapiens
Identifier: Q9BVA0
Protein name: Katanin p80 WD40 repeat-containing subunit B1

Targets:
KATNB1 down-regulates Microtubule_polimerization (phenotype) (indirect). PMID 10751153
KATNB1 stabilizes KATNA1 by binding. PMID 10751153